Urea degradation in Bordetella bronchiseptica (strain ATCC BAA-588 / NCTC 13252 / RB50) (Alcaligenes bronchisepticus)

Class: Nitrogen metabolism

Sub-pathway: CO(2) and NH(3) from urea (urease route)
Step 1 of 1: Urease subunit gamma, gene ureA (BB4326), UniProt P0A4U0, EC 3.5.1.5
  urea + 2 H2O + H(+) = hydrogencarbonate + 2 NH4(+) [RHEA:20557]
  Location: Cytoplasm
  Evidence for the pathway: by sequence model
Step 1 of 1: Urease subunit beta, gene ureB (BB4324), UniProt P0A4R2, EC 3.5.1.5
  urea + 2 H2O + H(+) = hydrogencarbonate + 2 NH4(+) [RHEA:20557]
  Location: Cytoplasm
  Evidence for the pathway: by sequence model
Step 1 of 1: Urease subunit alpha, gene ureC (BB4323), UniProt O08400, EC 3.5.1.5
  urea + 2 H2O + H(+) = hydrogencarbonate + 2 NH4(+) [RHEA:20557]
  Cofactors: Ni cation
  Location: Cytoplasm
  Evidence for the pathway: by sequence model
